Organism: Mus musculus

Receptors in cell-cell communication lists:
1. Epor (Erythropoietin receptor): listed by Cain 2020, Yuzwa 2016

Ligand: Epx
Protein name: Eosinophil peroxidase